Xpr1
Organism: Mus musculus
Protein name: Solute carrier family 53 member 1

Ligands in cell-cell communication lists:
1. Dsg2 (Desmoglein-2): listed by NicheNet v1; predicted
2. Pcdh7: listed by NicheNet v1; predicted
3. Robo2 (Roundabout homolog 2): listed by NicheNet v1; predicted